Relations of Homo sapiens SNORA73B in Comparative Toxicogenomics Database, through Pathway Commons

SNORA73B is affected by acrolein [PMID 32699268]; alpha phellandrene [PMID 25075043]; alpha-pinene [PMID 32699268]; aristolochic acid A [PMID 33212167]; butanal [PMID 26079696]; dieldrin [PMID 31068361]; doxorubicin [PMID 29803840]; ozone [PMID 32699268]; perfluorooctanoic acid [PMID 36326898]; phorbol 13-acetate 12-myristate [PMID 31068361]; picene [PMID 32251684]; volatile organic compound [PMID 32699268].